Common pathway of complement cascade, MAC formation
KEGG network element N01490, Homo sapiens
Type: Reference

Definition:
C5 -- ((C4b+C2a+C3b),(C3b+Bb+C3b)) -> C5b -> (C5b+C6+C7+C8+C9)

Steps:
1) C5 is converted or moved to C5b (Complement component 5b) by ((C4b+C2a+C3b),(C3b+Bb+C3b)) ((Complement component 4b+Complement component 2a+Complement component 3b), (Complement component 3b+Complement factor Bb+Complement component 3b)).
2) C5b leads to (C5b+C6+C7+C8+C9) (Complement component 5b+C6+C7+(C8A, C8B, C8G)+C9).

Metabolites:
- Complement component 4b (C22542)
- Complement component 2a (C22531)
- Complement component 3b (C22533)
- Complement factor Bb (C22540)
- Complement component 5b (C22545)

Genes:
- C5; complement C5 (GeneID 727)
- C6; complement C6 (GeneID 729)
- C7; complement C7 (GeneID 730)
- C8A; complement C8 alpha chain (GeneID 731)
- C8B; complement C8 beta chain (GeneID 732)
- C8G; complement C8 gamma chain (GeneID 733)
- C9; complement C9 (GeneID 735)

Network maps:
- Complement cascade (nt06513)

Pathways:
- Complement and coagulation cascades (hsa04610)

References:
- Merle NS et al. Complement System Part I - Molecular Mechanisms of Activation and Regulation. Front Immunol 6:262 (2015) doi:10.3389/fimmu.2015.00262
